Automatic matches of the figure's words to Homo sapiens gene names (unchecked): TLR4, SRC, MTOR

Caption: Schematic of the signaling pathway implicated in VIDD development. Endotoxin- or hyperoxia-induced augmentation of mechanical stretch-mediated ROS generation and diaphragm injury are associated with diaphragm proteolysis, apoptosis, mitochondrial dysfunction, autophagy, as well as activation of the caspase-3, calpain, and ubiquitin–proteasome pathways. Diaphragm weakness can be attenuated by administering iPSCs, antioxidants, theophylline, levosimendan, or rapamycin, or through partial support MV or diaphragm pacing through PI3K/Akt, Src, and TLR4 pathway inhibition. Akt: serine/threonine kinase/protein kinase B; Bax: Bcl2-associated X; Bim: Bcl2-interacting mediator; Bnip3: Bcl-2 nineteen-kilodalton interacting protein 3; FoxO1: Class O of forkhead box1; iPSCs: Induced pluripotent stem cells; LC3: light chain 3; mTOR: mammalian target of rapamycin; MuRF-1: muscle ring finger-1; NADPH: nicotinamine adenine dinucleotide phosphate; NF-κB: nuclear factor kappa B; PI3-K: phosphoinositide 3-OH kinase; ROS: reactive oxygen species; TLR4: toll-like receptor 4; VIDD: ventilator-induced diaphragm dysfunction. (A color version of this figure is available in the online journal.)
Paper: Ventilator-induced diaphragm dysfunction in critical illness. Yung-Yang Liu, et al. Exp Biol Med (Maywood). 2018 Dec;243(17-18):1331-1339. PMC6348597, F1
Pathway figure: The signaling pathway implicated in VIDD development
